Relations of Homo sapiens DUX3 in Comparative Toxicogenomics Database, through Pathway Commons

DUX3 is affected by paracetamol [PMID 26690555].